Target: CLK1
Organism: Homo sapiens
Identifier: P49759
Protein name: Dual specificity protein kinase CLK1

Regulation collected from pathway and interaction resources:
- Signalling regulators without a cited paper, each activates CLK1: CAMKK1 [PhosphoNetworks, Wang]; MAPK13, MAPKAPK5 [Wang]
- Signalling regulators without a cited paper, each inhibits CLK1: PER1 [Cui2007, Wang]
- AR (Androgen receptor) regulates transcription of CLK1 [HTRIdb; PMID 20610535]
- FOXP3 (Forkhead box protein P3) regulates transcription of CLK1 [HTRIdb; PMID 20554955]
- Binding partners, no direction known: CLK1 [HINT, HPRD; PMID 27128181, 28692292, 29601130, 29723265, 30569600, 30731399, 31531359, 12549978]; CLK2 [HINT, HuRI; PMID 33961781, 34133714]; SRRM4 [HINT, HuRI; PMID 34133714]; SRSF10 [HINT, HuRI; PMID 34316707]; SRSF3 [HINT, HuRI, SPIKE; PMID 12890497, 33961781, 16713569]; SRSF7 [HINT, HuRI; PMID 33961781]

Intercellular roles and location: intracellular, receptor